nrf1 (ZFIN:ZDB-GENE-001221-1)
GO-CAM causal activity model. Organism: Danio rerio.

Annotated activities:
- nrf1 acts causally upstream of or within retina homeostasis [mutant phenotype: PMID 9778497]
- nrf1 acts causally upstream of or within response to activity [direct assay: PMID 16990399]
- nrf1 acts causally upstream of or within retina development in camera-type eye [mutant phenotype: PMID 15716491]
- nrf1 acts causally upstream of or within photoreceptor cell maintenance [mutant phenotype: PMID 9778497]
- nrf1 acts causally upstream of or within neural retina development [mutant phenotype: PMID 9778497]
- nrf1 acts causally upstream of or within cellular response to cold [direct assay: PMID 16990399]